EC 6.3.4.14: biotin carboxylase (BRENDA) (part 4 of 4)
Reaction: ATP + [biotin carboxyl-carrier protein]-biotin-N6-L-lysine + hydrogencarbonate- = ADP + phosphate + [biotin carboxyl-carrier protein]-carboxybiotin-N6-L-lysine

Protein in Synechococcus sp.: Synpcc7942_1379 (Q54755) (gene accC) [Auguet 2008]
Natural substrates and products in Synechococcus sp.: ATP + biotin-carboxyl-carrier protein + CO2 -> ADP + phosphate + carboxybiotin-carboxyl-carrier protein [Auguet 2008]
Substrates and products in Synechococcus sp.: the biotin carboxylase is a subunit of the acetyl CoA carboxylase, ACCase [Auguet 2008]
Cofactors in Synechococcus sp.: ATP [Auguet 2008]
Metals and ions in Synechococcus sp.: Mg2+ [Auguet 2008]
Cloning in Synechococcus sp.: gene accC, DNA and amino acid sequence determination, analysis, and comparison, phylogenetic analysis, and denaturing gradient gel electrophoresis genetic fingerprinting method development and evaluation, overview [Auguet 2008]
Names used in Synechococcus sp.: biotin carboxylase [Auguet 2008]

Protein in Syntrophotalea carbinolica: accC (Q3A2P1) (gene accC) [Auguet 2008]
Natural substrates and products in Syntrophotalea carbinolica: ATP + biotin-carboxyl-carrier protein + CO2 -> ADP + phosphate + carboxybiotin-carboxyl-carrier protein [Auguet 2008]
Substrates and products in Syntrophotalea carbinolica: the biotin carboxylase is a subunit of the acetyl CoA carboxylase, ACCase [Auguet 2008]
Cofactors in Syntrophotalea carbinolica: ATP [Auguet 2008]
Metals and ions in Syntrophotalea carbinolica: Mg2+ [Auguet 2008]
Cloning in Syntrophotalea carbinolica: gene accC, DNA and amino acid sequence determination, analysis, and comparison, phylogenetic analysis, and denaturing gradient gel electrophoresis genetic fingerprinting method development and evaluation, overview [Auguet 2008]
Names used in Syntrophotalea carbinolica: biotin carboxylase [Auguet 2008]

Protein in Trichodesmium erythraeum: Q10YA8 (gene accC) [Auguet 2008]
Natural substrates and products in Trichodesmium erythraeum: ATP + biotin-carboxyl-carrier protein + CO2 -> ADP + phosphate + carboxybiotin-carboxyl-carrier protein [Auguet 2008]
Substrates and products in Trichodesmium erythraeum: the biotin carboxylase is a subunit of the acetyl CoA carboxylase, ACCase [Auguet 2008]
Cofactors in Trichodesmium erythraeum: ATP [Auguet 2008]
Metals and ions in Trichodesmium erythraeum: Mg2+ [Auguet 2008]
Cloning in Trichodesmium erythraeum: gene accC, DNA and amino acid sequence determination, analysis, and comparison, phylogenetic analysis, and denaturing gradient gel electrophoresis genetic fingerprinting method development and evaluation, overview [Auguet 2008]
Names used in Trichodesmium erythraeum: biotin carboxylase [Auguet 2008]

Protein in uncultured bacterium: B1GX36 (gene accC) [Auguet 2008]
Natural substrates and products in uncultured bacterium: ATP + biotin-carboxyl-carrier protein + CO2 -> ADP + phosphate + carboxybiotin-carboxyl-carrier protein [Auguet 2008]
Substrates and products in uncultured bacterium: the biotin carboxylase is a subunit of the acetyl CoA carboxylase, ACCase [Auguet 2008]
Cofactors in uncultured bacterium: ATP [Auguet 2008]
Metals and ions in uncultured bacterium: Mg2+ [Auguet 2008]
Cloning in uncultured bacterium: gene accC, DNA and amino acid sequence determination, analysis, and comparison, phylogenetic analysis, and denaturing gradient gel electrophoresis genetic fingerprinting method development and evaluation, overview [Auguet 2008]
Names used in uncultured bacterium: biotin carboxylase [Auguet 2008]

Protein in Escherichia coli JM109: studied in [Blanchard 1999b]
Natural substrates and products in Escherichia coli JM109: ATP + biotin-carboxyl-carrier protein + HCO3- -> ADP + phosphate + carboxybiotin-carboxyl-carrier protein (biosynthesis of long-chain fatty acids, in vivo biotin is attached to the carboxyl-carrier protein through an amide bond to a specific lysine residue) [Blanchard 1999b]
Substrates and products in Escherichia coli JM109: ADP + carbamoyl phosphate -> ATP + carbamate (biotin carboxylase catalyzes an ATP synthesis reaction, in which a phosphate group is transferred from carbamoyl phosphate to ADP forming ATP and carbamate; product: carbamate rapidly decomposes into carbon dioxide and ammonia) [Blanchard 1999b]; ATP + biotin + HCO3- -> ADP + phosphate + carboxybiotin (utilizes free biotin as substrate) [Blanchard 1999b]; ATP + biotin-carboxyl-carrier protein + HCO3- <=> ADP + phosphate + carboxybiotin-carboxyl-carrier protein (one component of the multienzyme complex acetyl-CoA carboxylase, catalyzes the ATP-dependent carboxylation of biotin, active site structure, binding of biotin accelerates the rate of ATP hydrolysis about 1100fold: substrate-induced synergism) [Blanchard 1999b]; in the absence of biotin biotin carboxylase catalyzes a bicarbonate-dependent ATPase reaction at a 1100fold slower rate than in the presence of biotin [Blanchard 1999b]

Protein in Ustilago maydis: studied in [Weatherly 2004]
Inhibitors (-) in Ustilago maydis: soraphen [Weatherly 2004]
Subunits in Ustilago maydis: x * 64700, recombinant biotin carboxylase domain [Weatherly 2004]
Molecular weight in Ustilago maydis: 64700 Da (x * 64700, recombinant biotin carboxylase domain) [Weatherly 2004]
Stability in Ustilago maydis: the truncated biotin carboxylase domain is more stable than the full-length enzyme [Weatherly 2004]
Cloning in Ustilago maydis: truncated biotin carboxylase domain of acetyl-CoA carboxylase, expression in Escherichia coli [Weatherly 2004]

Protein in Nicotiana tabacum: transformed with antisense-expression and overexpression tobacco BC constructs, which results in the generation of plants with biotin carboxylase levels ranging from 20 to 500% of the wild-type levels [Shintani 1997]; studied in [Shorrosh 1995]
Substrates and products in Nicotiana tabacum: ATP + biotin-carboxyl-carrier protein + HCO3- -> ADP + phosphate + carboxybiotin-carboxyl-carrier protein [Shintani 1997, Shorrosh 1995]
Localisation in Nicotiana tabacum: plastid [Shorrosh 1995]
Source tissue in Nicotiana tabacum: leaf [Shintani 1997]

Protein in Saccharomyces cerevisiae: ACC1 (Q00955) [Shen 2004]
Inhibitors (-) in Saccharomyces cerevisiae: soraphen A (nanomolar inhibitor against biotin carboxylase domain of acetyl-coenzyme A carboxylase. The inhibitor may bind in the biotin carboxylase dimer interface and inhibits the biotin carboxylase activity by disrupting the oligomerization of the domain) [Shen 2004]
Crystal structure in Saccharomyces cerevisiae: crystal structure of the recombinant biotin carboxylase domain alone and in complex with soraphen A, sitting drop vapor diffusion method, crystals belong to space group P2(1), with cell parameters of a = 63.83 A, b = 96.52 A, c = 139.95 A and beta = 96.82 A [Shen 2004]
Cloning in Saccharomyces cerevisiae: expression of biotin carboxylase domain of acetyl-coenzyme A carboxylase in Escherichia coli [Shen 2004]
Names used in Saccharomyces cerevisiae: biotin carboxylase (domain of acetyl-coenzyme A carboxylase) [Shen 2004]

Protein in Medicago truncatula: studied in [Sarosiek 2013]
Natural substrates and products in Medicago truncatula: ATP + biotin-carboxyl-carrier protein + HCO3- -> ADP + phosphate + carboxybiotin-carboxyl-carrier protein [Sarosiek 2013]
Cofactors in Medicago truncatula: ATP [Sarosiek 2013]
Localisation in Medicago truncatula: plastid [Sarosiek 2013]
Subunits in Medicago truncatula: homodimer [Sarosiek 2013]

Protein in Arabidopsis thaliana: studied in [Sun 1997, Bao 1997]
Substrates and products in Arabidopsis thaliana: ATP + biotin-carboxyl-carrier protein + HCO3- -> ADP + phosphate + carboxybiotin-carboxyl-carrier protein [Sun 1997, Bao 1997]
Localisation in Arabidopsis thaliana: chloroplast [Sun 1997]
Cloning in Arabidopsis thaliana: expression in Escherichia coli [Sun 1997]

Protein in Moraxella catarrhalis: studied in [Mochalkin 2009]
Inhibitors (-) in Moraxella catarrhalis: 2-amino-N,N-dibenzyl-1,3-oxazole-5-carboxamide (minimal inhibitory concentration 8 microg per ml for wild-type, 4 microg per ml for mutant with targeted knock-out of efflux pump acrA) [Mochalkin 2009]; 2-amino-N-(2,3-dihydro-1,4-benzodioxin-6-ylmethyl)-N-(2-methylbenzyl)-1,3-oxazole-5-carboxamide (minimal inhibitory concentration 16 microg per ml for wild-type, 4 microg per ml for mutant with targeted knock-out of efflux pump acrA) [Mochalkin 2009]; 6-(2,6-dibromophenyl)pyrido[2,3-d]pyrimidine-2,7-diamine (minimal inhibitory concentration 1 microg per ml for wild-type, 0.5 microg per ml for mutant with targeted knock-out of efflux pump acrA) [Mochalkin 2009]

Protein in Escherichia coli B / ATCC 11303: B [Guchhait 1974b]
Substrates and products in Escherichia coli B / ATCC 11303: ATP + biotin-carboxyl-carrier protein + HCO3- -> ADP + phosphate + carboxybiotin-carboxyl-carrier protein [Guchhait 1974b]; ATP + D-(+)-biotin + HCO3- -> ADP + phosphate + carboxybiotin (L-biotin is completely inactive) [Guchhait 1974b]

Protein in Medicago sativa / Ricinus communis: studied in [Shorrosh 1995]
Substrates and products in Medicago sativa / Ricinus communis: ATP + biotin-carboxyl-carrier protein + HCO3- -> ADP + phosphate + carboxybiotin-carboxyl-carrier protein [Shorrosh 1995]
Localisation in Medicago sativa / Ricinus communis: plastid [Shorrosh 1995]

Protein in Myxococcus xanthus IFO13542 / ATCC 25232: accA (Q9FAF5) (strain IFO13542/ATCC25232) [Kimura 2000]
Natural substrates and products in Myxococcus xanthus IFO13542 / ATCC 25232: AccA is a biotinylated protein mainly expressed in the exponential growth phase [Kimura 2000]
Substrates and products in Myxococcus xanthus IFO13542 / ATCC 25232: ATP + biotin-carboxyl-carrier protein + HCO3- -> ADP + phosphate + carboxybiotin-carboxyl-carrier protein (biotin carboxylase subunit AccA of acetyl-CoA carboxylase) [Kimura 2000]

Protein in Phytophthora infestans / Pyricularia grisea: studied in [Weatherly 2004]
Inhibitors (-) in Phytophthora infestans / Pyricularia grisea: soraphen [Weatherly 2004]
Cloning in Phytophthora infestans / Pyricularia grisea: truncated biotin carboxylase domain of acetyl-CoA carboxylase, expression in Escherichia coli [Weatherly 2004]

Protein in Staphylococcus aureus Mu50: studied in [Mochalkin 2008]
Natural substrates and products in Staphylococcus aureus Mu50: ATP + biotin-carboxyl-carrier protein + CO2 -> ADP + phosphate + carboxybiotin-carboxyl-carrier protein [Mochalkin 2008]
Substrates and products in Staphylococcus aureus Mu50: active site structure, substrate binding and structure-function relationship analysis, overview [Mochalkin 2008]

Protein in Mycobacterium leprae: a protein possessing a biotin carboxylase function as well as a biotin carrier protein [Norman 1994]
Substrates and products in Mycobacterium leprae: ATP + biotin-carboxyl-carrier protein + HCO3- -> ADP + phosphate + carboxybiotin-carboxyl-carrier protein [Norman 1994]

Protein in Bacillus subtilis: studied in [Marini 1995]
Substrates and products in Bacillus subtilis: ATP + biotin-carboxyl-carrier protein + HCO3- -> ADP + phosphate + carboxybiotin-carboxyl-carrier protein [Marini 1995]

Protein in Brassica napus: studied in [Elborough 1994]
Substrates and products in Brassica napus: ATP + biotin-carboxyl-carrier protein + HCO3- -> ADP + phosphate + carboxybiotin-carboxyl-carrier protein [Elborough 1994]

Protein in Corynebacterium glutamicum ATCC 13032: studied in [Peters-Wendisch 2012]
Natural substrates and products in Corynebacterium glutamicum ATCC 13032: ATP + biotin-carboxyl-carrier protein + HCO3- -> ADP + phosphate + carboxybiotin-carboxyl-carrier protein [Peters-Wendisch 2012]

Protein in Haemophilus influenzae DSM 11121: accC (P43873) [Broussard 2015]
Substrates and products in Haemophilus influenzae DSM 11121: during the catalytic mechanism, the binding pocket that binds tetrahedral phosphate also accommodates and stabilizes a tetrahedral dianionic transition state resulting from direct transfer of CO2 from the carboxyphosphate intermediate to biotin [Broussard 2015]

Protein in Mycobacterium tuberculosis: a protein possessing a biotin carboxylase function as well as a biotin carrier protein [Norman 1994]

References:
[Guchhait 1974b] Guchhait, R.B.; Polakis, S.E.; Dimroth, P.; Stoll, E.; Moss, J.; Lane, M.D. Acetyl coenzyme A carboxylase system of Escherichia coli. Purification and properties of the biotin carboxylase, carboxyltransferase, and carboxyl carrier protein components (1974), J. Biol. Chem., 249, 6633-6645.
[Norman 1994] Norman, E.; de Smet, K.A.L.; Stoker, N.G.; Ratledge, C.; Wheeler, P.R.; Dale, J.W. Lipid synthesis in mycobacteria: characterization of the biotin carboxyl carrier protein genes from Mycobacterium leprae and M. tuberculosis (1994), J. Bacteriol., 176, 2525-2531.
[Sun 1997] Sun, J.; Ke, J.; Johnson, J.L.; Nikolau, B.J.; Wurtele, E.S. Biochemical and molecular biological characterization of CAC2, the Arabidopsis thaliana gene coding for the biotin carboxylase subunit of the plastidic acetyl-coenzyme A carboxylase (1997), Plant Physiol., 115, 1371-1383.
[Bao 1997] Bao, X.; Shorrosh, B.S.; Ohlrogge, J.B. Isolation and characterization of an Arabidopsis biotin carboxylase gene and its promoter (1997), Plant Mol. Biol., 35, 539-550.
[Shintani 1997] Shintani, D.; Roesler, K.; Shorrosh, B.; Savage, L.; Ohlrogge, J. Antisense expression and overexpression of biotin carboxylase in tobacco leaves (1997), Plant Physiol., 114, 881-886.
[Marini 1995] Marini, P.; Li, S.J.; Gardiol, D.; Cronan, J.E.; de Mendoza, D. The genes encoding the biotin carboxyl carrier protein and biotin carboxylase subunits of Bacillus subtilis acetyl coenzyme A carboxylase, the first enzyme of fatty acid synthesis (1995), J. Bacteriol., 177, 7003-7006.
[Elborough 1994] Elborough, K.M.; Swinhoe, R.; Winz, R.; Kroon, J.T.; Farnsworth, L.; Fawcett, T.; Martinez-Rivas, J.M.; Slabas, A.R. Isolation of cDNAs from Brassica napus encoding the biotin-binding and transcarboxylase: assignment of the domain structure ina full-length Arabidopsis thaliana genomuic clone (1994), Biochem. J., 301, 599-605.
[Shorrosh 1995] Shorrosh, B.S.; Roesler, K.R.; Shintani, D.; van de Loo, F.J.; Ohlrogge, J.B. Structural analysis, plastid localization, and expression of the biotin carboxylase subunit of acetyl-coenzyme A carboxylase from tobacco (1995), Plant Physiol., 108, 805-812.
[Kimura 2000] Kimura, Y.; Miyake, R.; Tokumasu, Y.; Sato, M. Molecular cloning and characterization of two genes for the biotin carboxylase and carboxyltransferase subunits of acetyl coenzyme A carboxylase in Myxococcus xanthus (2000), J. Bacteriol., 182, 5462-5469.
[Blanchard 1999b] Blanchard, C.Z.; Lee, Y.M.; Frantom, P.A.; Waldrop, G.L. Mutations at four active site residues of biotin carboxylase abolish substrate-induced synergism by biotin (1999), Biochemistry, 38, 3393-3400.
[Weatherly 2004] Weatherly, S.C.; Volrath, S.L.; Elich, T.D. Expression and characterization of recombinant fungal acetyl-CoA carboxylase and isolation of a soraphen-binding domain (2004), Biochem. J., 380, 105-110.
[Shen 2004] Shen, Y.; Volrath, S.L.; Weatherly, S.C.; Elich, T.D.; Tong, L. A mechanism for the potent inhibition of eukaryotic acetyl-coenzyme A carboxylase by soraphen A, a macrocyclic polyketide natural product (2004), Mol. Cell, 16, 881-891.
[Auguet 2008] Auguet, J.C.; Borrego, C.M.; Baneras, L.; Casamayor, E.O. Fingerprinting the genetic diversity of the biotin carboxylase gene (accC) in aquatic ecosystems as a potential marker for studies of carbon dioxide assimilation in the dark (2008), Environ. Microbiol., 10, 2527-2536.
[Mochalkin 2008] Mochalkin, I.; Miller, J.R.; Evdokimov, A.; Lightle, S.; Yan, C.; Stover, C.K.; Waldrop, G.L. Structural evidence for substrate-induced synergism and half-sites reactivity in biotin carboxylase (2008), Protein Sci., 17, 1706-1718.
[Mochalkin 2009] Mochalkin, I.; Miller, J.R.; Narasimhan, L.; Thanabal, V.; Erdman, P.; Cox, P.B.; Prasad, J.V.; Lightle, S.; Huband, M.D.; Stover, C.K. Discovery of antibacterial biotin carboxylase inhibitors by virtual screening and fragment-based approaches (2009), ACS Chem. Biol., 4, 473-483.
[Peters-Wendisch 2012] Peters-Wendisch, P.; Stansen, K.C.; Goetker, S.; Wendisch, V.F. Biotin protein ligase from Corynebacterium glutamicum: role for growth and L: -lysine production (2012), Appl. Microbiol. Biotechnol., 93, 2493-2502.
[Sarosiek 2013] Sarosiek, N.; Sarzynska, J.; Podkowinski, J. Modeling of biotin carboxylase from plants (2013), Biotechnologia, 94, 96-97.
[Broussard 2015] Broussard, T.C.; Pakhomova, S.; Neau, D.B.; Bonnot, R.; Waldrop, G.L. Structural analysis of substrate, reaction intermediate, and product binding in Haemophilus influenzae biotin carboxylase (2015), Biochemistry, 54, 3860-3870 .